Glycogen degradation in Dickeya chrysanthemi (Pectobacterium chrysanthemi) (Erwinia chrysanthemi)

Class: Glycan degradation

Member: Glycogen debranching enzyme, gene glgX, UniProt Q8KR69, EC 3.2.1.196
  Hydrolysis of (1->6)-alpha-D-glucosidic linkages to branches with degrees of polymerization of three or four glucose residues in limit dextrin.
  Regulation: Slightly activated by Ca(2+). Inhibited by divalent cations such as Zn(2+), Cu(2+), Fe(2+), Mg(2+), Mn(2+), but only slightly inhibited by EDTA.
  Location: Cytoplasm
  Function: Removes maltotriose and maltotetraose chains that are attached by 1,6-alpha-linkage to the limit dextrin main chain, generating a debranched limit dextrin (By similarity). Hydrolyzes the alpha-1,6-glycosidic linkages in amylopectin while does not hydrolyze the alpha-1,4-glycosidic linkages in amylose. Native glycogen is a poor substrate (PubMed:11554733).
  Evidence for the pathway: by sequence model
